D-ribose degradation in Bacillus cytotoxicus (strain DSM 22905 / CIP 110041 / 391-98 / NVH 391-98)

Class: Carbohydrate metabolism

Sub-pathway: D-ribose 5-phosphate from beta-D-ribopyranose
Step 1 of 2: D-ribose pyranase, gene rbsD (Bcer98_0561), UniProt A7GLA2, EC 5.4.99.62
  beta-D-ribopyranose = beta-D-ribofuranose [RHEA:25432]
  Location: Cytoplasm
  Function: Catalyzes the interconversion of beta-pyran and beta-furan forms of D-ribose.
  Evidence for the pathway: by sequence model
